Type: protein
Organism: Homo sapiens

Curated causal relations that act on it:
1. CEBPB (CCAAT/enhancer-binding protein beta) increases the expression of [this protein] by transcriptional regulation.
  Evidence (PMID 14522018; Homo sapiens, HEP-3B cell): We conclude that c-Rel regulates CRP expression without the requirement of binding to a kappaB site, and binds directly to C/EBPbeta to facilitate the binding of C/EBPbeta to the CRP promoter
2. REL (Proto-oncogene c-Rel) increases the expression of [this protein] by transcriptional regulation (indirect).
  Evidence (PMID 14522018; Homo sapiens, HEP-3B cell): We conclude that c-Rel regulates CRP expression without the requirement of binding to a kappaB site, and binds directly to C/EBPbeta to facilitate the binding of C/EBPbeta to the CRP promoter

Regulated entity: CSRP1
Identifier: P21291
Protein name: Cysteine and glycine-rich protein 1